# ethylmalonyl-CoA decarboxylase
EC 4.1.1.94
Class: Lyases > Carbon-carbon lyases > Carboxy-lyases
Systematic name: (S)-ethylmalonyl-CoA carboxy-lyase (butanoyl-CoA-forming)

Reaction
* (S)-ethylmalonyl-CoA = butanoyl-CoA + CO2

Reactions in KEGG
* (2S)-Ethylmalonyl-CoA <=> Butanoyl-CoA + CO2 (R09958)

Substrates
* (S)-ethylmalonyl-CoA

Products
* butanoyl-CoA; CO2

Comment
* The enzyme, which exists in all vertebrates, decarboxylates ethylmalonyl-CoA, a potentially toxic compound that is formed in low amounts by the activity of EC 6.4.1.2, acetyl-CoA carboxylase and EC 6.4.1.3, propionyl-CoA carboxylase. It prefers the S isomer, and can decarboxylate (R)-ethylmalonyl-CoA with lower efficiency. cf. EC 7.2.4.3, (S)-methylmalonyl-CoA decarboxylase (sodium-transporting).

Orthologs
* ethylmalonyl-CoA/methylmalonyl-CoA decarboxylase (ECHDC1, K18426): human ECHDC1

History
* EC 4.1.1.94 created 2012

References
* Linster CL et al. Ethylmalonyl-CoA decarboxylase, a new enzyme involved in metabolite proofreading. J Biol Chem 286:42992-3003 (2011) PMID:22016388
